Organism: Homo sapiens

Complexes listed under this subunit:
[this subunit] x3 [PDB; PDB:3p8h, PDB:1oz3, PDB:2rjc, PDB:2rjf, PDB:1oyx]

Subunit: L3MBTL1